A drug group

The drug group described above: Peplomycin
KEGG drug group DG01422

Members
* D08336  Peplomycin (INN)
* D02063  Peplomycin sulfate (JP19/USAN)
